Fluconazole
Cavia porcellus, Comparative Toxicogenomics Database, MeSH D015725

Interactions in context:
- Fluconazole binds to and results in increased activity of AHR protein (PMID 17283379)
- [Fluconazole binds to and results in increased activity of AHR protein] results in increased activity of [AHR protein binds to ARNT protein] (PMID 17283379)
